Organism: Mus musculus
Source: CORUM
Cell line: NIH 3T3 cells
Purification: anti tag coimmunoprecipitation
Reference: PMID 12588994

Subunits (4):
- Ccnd1 (cyclin D1): G1/S-specific cyclin-D1
- Cdk4 (cyclin dependent kinase 4): Cyclin-dependent kinase 4
- Cdkn1a (cyclin dependent kinase inhibitor 1A): Cyclin-dependent kinase inhibitor 1
- Hspa1b (heat shock protein family A (Hsp70) member 1B): Heat shock 70 kDa protein 1B 

Complex: Cyclin D1-associated protein complex
Hsc70 functions in the maturation of cyclin D1, thereby facilitating the assembly of an active CyclinD1-CDK4 holoenzyme.
Functions: mitotic G1 phase
